Pathway: LPS lipid A biosynthesis
Organism: Clostridioides difficile (strain 630) (Peptoclostridium difficile)

Class: Bacterial outer membrane biogenesis

Member: Bifunctional protein GlmU, gene glmU (CD630_35150), UniProt Q181B4, EC 2.7.7.23, 2.3.1.157
  alpha-D-glucosamine 1-phosphate + acetyl-CoA = N-acetyl-alpha-D-glucosamine 1-phosphate + CoA + H(+) [RHEA:13725]
  N-acetyl-alpha-D-glucosamine 1-phosphate + UTP + H(+) = UDP-N-acetyl-alpha-D-glucosamine + diphosphate [RHEA:13509]
  Cofactors: Mg(2+)
  Location: Cytoplasm
  Function: Catalyzes the last two sequential reactions in the de novo biosynthetic pathway for UDP-N-acetylglucosamine (UDP-GlcNAc). The C-terminal domain catalyzes the transfer of acetyl group from acetyl coenzyme A to glucosamine-1-phosphate (GlcN-1-P) to produce N-acetylglucosamine-1-phosphate (GlcNAc-1-P), which is converted into UDP-GlcNAc by the transfer of uridine 5-monophosphate (from uridine 5-triphosphate), a reaction catalyzed by the N-terminal domain.
  Evidence for the pathway: by sequence model
